MNXR158654: Acetyl Coenzyme A C-Acyltransferase

Reaction: (11Z)-eicosenoyl-CoA + acetyl-CoA = 3-oxo-(13Z)-docosenoyl-CoA + CoA
Mass and charge balanced.
Compounds:
- (11Z)-eicosenoyl-CoA (MNXM1103876; chebi:74069), C41H68N7O17P3S, charge -4, SMILES CCCCCCCC/C=C\CCCCCCCCCC(=O)SCCNC(=O)CCNC(=O)[C@H](O)C(C)(C)COP(=O)([O-])OP(=O)([O-])OC[C@H]1O[C@@H](N2C=NC3=C2N=CN=C3N)[C@H](O)[C@@H]1OP(=O)([O-])[O-]
- acetyl-CoA (MNXM1104266; chebi:57288), C23H34N7O17P3S, charge -4, SMILES CC(=O)SCCNC(=O)CCNC(=O)[C@H](O)C(C)(C)COP(=O)([O-])OP(=O)([O-])OC[C@H]1O[C@@H](N2C=NC3=C2N=CN=C3N)[C@H](O)[C@@H]1OP(=O)([O-])[O-]
- 3-oxo-(13Z)-docosenoyl-CoA (MNXM145938; chebi:74070), C43H70N7O18P3S, charge -4, SMILES CCCCCCCC/C=C\CCCCCCCCCC(=O)CC(=O)SCCNC(=O)CCNC(=O)[C@H](O)C(C)(C)COP(=O)([O-])OP(=O)([O-])OC[C@H]1O[C@@H](N2C=NC3=C2N=CN=C3N)[C@H](O)[C@@H]1OP(=O)([O-])[O-]
- CoA (MNXM727276; chebi:57287), C21H32N7O16P3S, charge -4, SMILES CC(C)(COP(=O)([O-])OP(=O)([O-])OC[C@H]1O[C@@H](N2C=NC3=C2N=CN=C3N)[C@H](O)[C@@H]1OP(=O)([O-])[O-])[C@@H](O)C(=O)NCCC(=O)NCCS

The same reaction in each source database:
- BiGG HMR_3221 (Acetyl Coenzyme A C-Acyltransferase): Acetyl-CoA + 11-cis-eicosenoyl-CoA = Coenzyme A + 3-oxo-13cis-docosenoyl-CoA
- BiGG HMR_3337 (Acetyl Coenzyme A C-Acyltransferase): Acetyl-CoA + 11-cis-eicosenoyl-CoA = Coenzyme A + 3-oxo-13cis-docosenoyl-CoA
- VMH HMR_3221: Coenzyme A + 3-oxo-13cis-docosenoyl-CoA => Acetyl-CoA + 11-cis-eicosenoyl-CoA
- VMH HMR_3337: Coenzyme A + 3-oxo-13cis-docosenoyl-CoA => Acetyl-CoA + 11-cis-eicosenoyl-CoA
